Pathway figure: Protein tyrosine phosphatase receptor type D (PTPRD)—mediated signaling pathways for the potential treatment of hepatocellular carcinoma: a narrative review
Paper: Protein tyrosine phosphatase receptor type D (PTPRD)—mediated signaling pathways for the potential treatment of hepatocellular carcinoma: a narrative review. Xuejing Huang, et al. Ann Transl Med. 2020 Sep;8(18):1192. PMC7576031, F2
Candidate Homo sapiens genes, from OCR of the figure and alias matching: EGF, PTPRD, STAT3, CTNNB1, CXCL8, CD44
Candidate Mus musculus genes, from OCR of the figure and alias matching: Egf, ras, Ptprd, Stat3, Ctnnb1, Cd44

Caption: The mechanism of the protein tyrosine phosphatase receptor type D (PTPRD) regulation of the signaling pathway: PTPRD can suppress the phosphorylation of signal transduction and activation of transcription 3 (STAT3) (on Tyr 705) and the subsequent STAT3 nuclear translocation to the downregulation of the IL-6/JAK/STAT3 signal transduction pathways in hepatocellular carcinoma (HCC). PTPRD dephosphorylates β-catenin and negatively regulates β-catenin/TCF signaling and its target CD44 to suppress the migration of HCC. PTPRD is a potential regulator of CXCL8 and reduces its expression to inhibit the carcinogenic effect of CXCL8 in HCC.
